A compound

Properties:
* Formula: C16H24FNO
* Exact mass: 265.1842
* Mol weight: 265.3663

Name of this compound: UH-301
KEGG compound C11698

Cross-references:
* CAS: 127126-21-0
* PubChem: 13863
* ChEBI: 9847
* NIKKAJI: J322.179B
